Pathway: peptidoglycan biosynthesis
Organism: Parvibaculum lavamentivorans (strain DS-1 / DSM 13023 / NCIMB 13966)

Class: Cell wall biogenesis

Member: D-alanine--D-alanine ligase, gene ddl (Plav_2424), UniProt A7HVV0, EC 6.3.2.4
  2 D-alanine + ATP = D-alanyl-D-alanine + ADP + phosphate + H(+) [RHEA:11224]
  Cofactors: Mg(2+), Mn(2+)
  Location: Cytoplasm
  Evidence for the pathway: by sequence model
Member: Phospho-N-acetylmuramoyl-pentapeptide-transferase, gene mraY (Plav_2418), UniProt A7HVU4, EC 2.7.8.13
  UDP-N-acetyl-alpha-D-muramoyl-L-alanyl-gamma-D-glutamyl-meso-2,6-diaminopimeloyl-D-alanyl-D-alanine + di-trans,octa-cis-undecaprenyl phosphate = di-trans,octa-cis-undecaprenyl diphospho-N-acetyl-alpha-D-muramoyl-L-alanyl-D-glutamyl-meso-2,6-diaminopimeloyl-D-alanyl-D-alanine + UMP [RHEA:28386]
  Cofactors: Mg(2+)
  Location: Cell inner membrane; Multi-pass membrane protein
  Function: Catalyzes the initial step of the lipid cycle reactions in the biosynthesis of the cell wall peptidoglycan: transfers peptidoglycan precursor phospho-MurNAc-pentapeptide from UDP-MurNAc-pentapeptide onto the lipid carrier undecaprenyl phosphate, yielding undecaprenyl-pyrophosphoryl-MurNAc-pentapeptide, known as lipid I.
  Evidence for the pathway: by sequence model
Member: UDP-N-acetylglucosamine 1-carboxyvinyltransferase, gene murA (Plav_0519), UniProt A7HQF9, EC 2.5.1.7
  phosphoenolpyruvate + UDP-N-acetyl-alpha-D-glucosamine = UDP-N-acetyl-3-O-(1-carboxyvinyl)-alpha-D-glucosamine + phosphate [RHEA:18681]
  Location: Cytoplasm
  Evidence for the pathway: by sequence model
Member: UDP-N-acetylenolpyruvoylglucosamine reductase, gene murB (Plav_2423), UniProt A7HVU9, EC 1.3.1.98
  UDP-N-acetyl-alpha-D-muramate + NADP(+) = UDP-N-acetyl-3-O-(1-carboxyvinyl)-alpha-D-glucosamine + NADPH + H(+) [RHEA:12248]
  Cofactors: FAD
  Location: Cytoplasm
  Function: Cell wall formation.
  Evidence for the pathway: by sequence model
Member: UDP-N-acetylmuramate--L-alanine ligase, gene murC (Plav_2422), UniProt A7HVU8, EC 6.3.2.8
  UDP-N-acetyl-alpha-D-muramate + L-alanine + ATP = UDP-N-acetyl-alpha-D-muramoyl-L-alanine + ADP + phosphate + H(+) [RHEA:23372]
  Location: Cytoplasm
  Evidence for the pathway: by sequence model
